Caption: Outline of poly-β-hydroxybutyrate biosynthetic pathway in R. rubrum modified from Sagong et al. [] and Fuller [].
Paper: An overview of anoxygenic phototrophic bacteria and their applications in environmental biotechnology for sustainable Resource recovery. Drishya M. George, et al. Biotechnol Rep (Amst). 2020 Dec;28:e00563. PMC7714679, F4
Pathway figure: Outline of poly-Beta-hydroxybutyrate biosynthetic pathway in R
